Regulon: LtbR regulon
Organism: Bifidobacterium gallicum DSM 20093
Source: RegPrecise 3
Regulator type: Transcription factor
Regulation mode: repressor
Size: 4 genes in 2 operons
Method: comparative genomics reconstruction; positions are relative to the first gene's start codon
Biological process: Leucine biosynthesis
Regulator family: IclR
Regulator locus tag: BIFGAL_00075
Regulog: LtbR - Bifidobacteriaceae

Regulated operons:
- BIFGAL_00074-leuC-leuD. Site: CATCTCACATAATGAAATG at -221 (score 6.1). Genes: BIFGAL_00074: hypothetical protein; leuC (BIFGAL_00073): 3-isopropylmalate dehydratase large subunit (EC 4.2.1.33); leuD (BIFGAL_00072): 3-isopropylmalate dehydratase small subunit (EC 4.2.1.33).
- ltbR. Site: CATTTCATTATGTGAGATG at -34 (score 6.1). Genes: ltbR (BIFGAL_00075): Leucine biosynthesis transcriptional regulator LtbR, IclR family.
